N-formylmethionylphenylalanine
Homo sapiens, Comparative Toxicogenomics Database, MeSH C017330

Effects on cell and tissue processes:
- N-formylmethionylphenylalanine results in increased leukocyte chemotaxis, in Neutrophils (PMID 6318656)
- Rifampin inhibits the reaction [N-formylmethionylphenylalanine results in increased leukocyte chemotaxis], in Neutrophils (PMID 6318656)
